IDH1 (SGD:S000004982)
GO-CAM causal activity model. Organism: Saccharomyces cerevisiae S288C.

Annotated activities:
- IDH1 acts in L-glutamate biosynthetic process [PMID 9175438]
- IDH1 acts in isocitrate metabolic process [PMID 16884682]
- IDH1 acts in tricarboxylic acid cycle [PMID 9175438]
Other statements:
- IDH1 (contributes to isocitrate dehydrogenase (NAD+) activity) [PMID 16884682]
- IDH1 (located in mitochondrial matrix) [PMID 8626605]
- IDH1 (located in mitochondrial nucleoid) [PMID 15692048]
- IDH1 (located in mitochondrion) [PMID 16823961]
- IDH1 (part of isocitrate dehydrogenase complex (NAD+)) [PMID 16884682]